Pathway figure: Schematic illustration of the biosynthetic pathway of HMGR end-products
Paper: Age-Related Hypercholesterolemia and HMG-CoA Reductase Dysregulation: Sex Does Matter (A Gender Perspective). Laura Trapani, et al. Curr Gerontol Geriatr Res. 2010;2010:420139. PMC2863156, F1
